MNXR168273: tRNA (guanine(10)-N(2))-dimethyltransferase

Reaction: guanosine(10) in tRNA (MNXM1090060) + 2 S-adenosyl-L-methionine (MNXM1363767) = N(2)-dimethylguanosine(10) in tRNA (MNXM1090062) + 2 S-adenosyl-L-homocysteine (MNXM1102167)
Not balanced or not checked.
Compounds:
- guanosine(10) in tRNA (MNXM1090060; rheaG:10355)
- S-adenosyl-L-methionine (MNXM1363767; chebi:59789), C15H23N6O5S, charge 1, SMILES C[S+](CC[C@H]([NH3+])C(=O)[O-])C[C@H]1O[C@@H](N2C=NC3=C2N=CN=C3N)[C@H](O)[C@@H]1O
- N(2)-dimethylguanosine(10) in tRNA (MNXM1090062; rheaG:10358)
- S-adenosyl-L-homocysteine (MNXM1102167; chebi:57856), C14H20N6O5S, charge 0, SMILES NC1=NC=NC2=C1N=CN2[C@@H]1O[C@H](CSCC[C@H]([NH3+])C(=O)[O-])[C@@H](O)[C@H]1O
EC numbers: 2.1.1.213 (tRNA (guanine(10)-N(2))-dimethyltransferase)

The same reaction in each source database:
- Rhea 43124: guanosine(10) in tRNA + 2 S-adenosyl-L-methionine = N(2)-dimethylguanosine(10) in tRNA + 2 S-adenosyl-L-homocysteine + 2 H(+)
